[amino group carrier protein]-L-2-aminoadipate/L-glutamate 6-kinase
KEGG ortholog K05828
Symbol: lysZ, argB
EC: 2.7.2.17, 2.7.2.19

## Reactions catalysed
  LysW-gamma-L-alpha-aminoadipate + ATP <=> LysW-gamma-L-alpha-aminoadipyl 6-phosphate + ADP (R09776)
  LysW-L-glutamate + ATP <=> LysW-L-glutamyl 5-phosphate + ADP (R10930)

## Pathways
  Arginine biosynthesis (map00220)
  Lysine biosynthesis (map00300)
  Metabolic pathways (map01100)
  Biosynthesis of secondary metabolites (map01110)
  2-Oxocarboxylic acid metabolism (map01210)
  Biosynthesis of amino acids (map01230)

## Modules
  Lysine biosynthesis, mediated by LysW, 2-aminoadipate => lysine (M00031)
  Ornithine biosynthesis, mediated by LysW, glutamate => ornithine (M00763)

## Functional classification
  Enzymes > 2. Transferases > 2.7  Transferring phosphorus-containing groups > 2.7.2  Phosphotransferases with a carboxy group as acceptor > 2.7.2.17  [amino-group carrier protein]-L-2-aminoadipate 6-kinase
  Enzymes > 2. Transferases > 2.7  Transferring phosphorus-containing groups > 2.7.2  Phosphotransferases with a carboxy group as acceptor > 2.7.2.19  [amino-group carrier protein]-L-glutamate 6-kinase

## Cross-references
  COG: COG0548

## References
  Horie A et al. Discovery of proteinaceous N-modification in lysine biosynthesis of Thermus thermophilus. Nat Chem Biol 5:673-9 (2009) doi:10.1038/nchembio.198
  Ouchi T et al. Lysine and arginine biosyntheses mediated by a common carrier protein in Sulfolobus. Nat Chem Biol 9:277-83 (2013) doi:10.1038/nchembio.1200
